Left side:
- L-threonyl-[protein]: GENERIC:11060; reactive part L-threonine residue (CHEBI:30013)
- octanoyl-CoA [octanoyl-CoA(4−)]: CHEBI:57386; formula C29H46N7O17P3S, charge -4; SMILES CCCCCCCC(=O)SCCNC(=O)CCNC(=O)[C@H](O)C(C)(C)COP(=O)([O-])OP(=O)([O-])OC[C@H]1O[C@@H](n2cnc3c(N)ncnc32)[C@H](O)[C@@H]1OP(=O)([O-])[O-]
Right side:
- O-octanoyl-L-threonyl-[protein]: GENERIC:15485; reactive part O-octanoyl-L-threonine residue (CHEBI:143547)
- CoA [coenzyme A(4−)]: CHEBI:57287; formula C21H32N7O16P3S, charge -4; SMILES CC(C)(COP(=O)([O-])OP(=O)([O-])OC[C@H]1O[C@@H](n2cnc3c(N)ncnc32)[C@H](O)[C@@H]1OP(=O)([O-])[O-])[C@@H](O)C(=O)NCCC(=O)NCCS
Reaction SMILES (left to right): *N[C@H](C(*)=O)[C@@H](C)O.CCCCCCCC(=O)SCCNC(=O)CCNC(=O)[C@H](O)C(C)(C)COP(=O)([O-])OP(=O)([O-])OC[C@H]1O[C@@H](N2C=NC3=C2N=CN=C3N)[C@H](O)[C@@H]1OP(=O)([O-])[O-]>>*N[C@H](C(*)=O)[C@@H](C)OC(=O)CCCCCCC.CC(C)(COP(=O)([O-])OP(=O)([O-])OC[C@H]1O[C@@H](N2C=NC3=C2N=CN=C3N)[C@H](O)[C@@H]1OP(=O)([O-])[O-])[C@@H](O)C(=O)NCCC(=O)NCCS
Status: approved, chemically balanced.

Literature: PMID:25562443

These participants make up RHEA:59968: L-threonyl-[protein] + octanoyl-CoA = O-octanoyl-L-threonyl-[protein] + CoA
